Enzyme: BMP1
Organism: Homo sapiens
Modification: cleavage
Protein name: Bone morphogenetic protein 1

Substrates and sites (the sources may list a subunit or partner of the modifying enzyme):
1. COL1A1: Cys91 [HPRD; PMID 11283002]
2. COL5A1: Asp1594 [HPRD; PMID 11741999]
3. COL5A2: Glu1253 [HPRD; PMID 11741999]
4. COL7A1: Ala2821 [SIGNOR; PMID 11986329]